Orai1 Channel Regulates Human-Activated Pancreatic Stellate Cell Proliferation and TGFB1 Secretion through the AKT Signaling Pathway
Orai1 Channel Regulates Human-Activated Pancreatic Stellate Cell Proliferation and TGFβ1 Secretion through the AKT Signaling Pathway. Silviya Radoslavova, et al. Cancers (Basel). 2021 May;13(10):2395. PMC8156432, F8

Conclusive scheme: Endoplasmic reticulum Ca2+ store depletion activates Orai1 channel permitting SOCE. Ca2+ entry through Orai1 activates AKT phosphorylation, which stimulates human-activated PSC proliferation and TGFβ1 expression and secretion, enhancing PSC activation to promote pancreatic fibrosis, and so pancreatitis and pancreatic cancer. In turn, TGFβ1 secretion stimulates Orai1-mediated Ca2+ entry by simultaneously increasing Orai1 mRNA and protein expression in order to stimulate Orai1/AKT-dependent proliferation, maintaining PSC activation.

Automatic matches of the figure's words to Homo sapiens gene names (unchecked): PSC, TGFB1, ORAI1, STIM1
Automatic matches of the figure's words to Mus musculus gene names (unchecked): Tgfb1, Orai1, Stim1, Pscs
